SBML model, repository wikipathways/SARS-CoV-2-WikiPathways: SARS-CoV-2 envelope lipid composition and human cell binding
Converted automatically from a diagram. The converter did not recognize some arrows, so a reaction below may stand for an inhibition or another kind of link.

Publication: PMID 35436499

This pathway captures the finding of Saud et al. that it is the virion membrane that is an active participant in the cellular uptake of the SARS-CoV-2 virion. Results show the lipid composition of the virion membrane to resembled that of human cell organel membranes, rather than the cell membrane itself.
[STIMULATION:idc62c4a09] Invalid interaction type. [HeterodimerAssociationReaction:id26915] Reaction should contain at least 2 reactants. GraphId: id26915

Compartments: human cell (size 1); default (size 1)

Species
- phosphatidyl-
ethanolamine: symbol species_0; in default; initial 0; CHEBI:16038
- AXL: symbol species_1; in human cell; initial 0; Ensembl ENSG00000167601
- procoagulant
aminophospholipid: symbol species_2; in default; initial 0; CHEBI:60971
- cholesterol: symbol species_3; in default; initial 0; CHEBI:16113
- Blood
clothing: symbol species_4; in default; initial 0
- sphingolipids: symbol species_5; in default; initial 0; CHEBI:26739
- phosphatidyl-L-serine: symbol species_6; in default; initial 0; CHEBI:18303
- Phospholipids: symbol species_7; in default; initial 0; CHEBI:16247

Reactions
1. idc62c4a09: procoagulant
aminophospholipid => Blood
clothing
   PMID 35436499
2. id26915: phosphatidyl-L-serine => AXL
   PMID 34797899